New diagnostic and therapeutic strategies for myocardial infarction via nanomaterials
New diagnostic and therapeutic strategies for myocardial infarction via nanomaterials. Hong-tao Shi, et al. EBioMedicine. 2022 Apr;78:103968. PMC8983382, F2

Schematic illustration of how copper promotes angiogenesis. The pro-angiogenetic signaling pathway affected by copper is the regulation of HIF-1α degradation, where copper inhibits the hydroxylation of prolyl residues to maintain the intracellular concentration of active HIF-1α. Copper also influences the combination between HIF-1 transcriptional complex and HRE sites. It was also speculated that copper also directly actives HIF-1α via downregulating the expression of GSK-3β. Abbreviations: HIF: hypoxia-inducible facto; PHD: prolyl hydroxylase domain-containing protein; VHF: von Hippel–Lindau protein; GSK-3β: glycogen synthase kinase-3β; CBP: CREB-binding protein; the red straight line with arrow means activation; the green straight line with straight-arrow means inhibition; the green truncated line with straight-arrow means inhibition under speculation.
